Reaction: phytyl-diphosphate:2-carboxy-1,4-naphthoquinone phytyltransferase
KEGG reaction R12255

Equation:
Phytyl diphosphate + 2-Carboxy-1,4-naphthoquinone <=> 2-Phytyl-1,4-naphthoquinone + Diphosphate + CO2

Compounds:
  CO2 (C00011, CO2)
  Diphosphate (C00013, H4P2O7)
  Phytyl diphosphate (C05427, C20H42O7P2)
  2-Phytyl-1,4-naphthoquinone (C13309, C30H44O2)
  2-Carboxy-1,4-naphthoquinone (C22039, C11H6O4)

Substrate-product pairs:
  Phytyl diphosphate / 2-Phytyl-1,4-naphthoquinone (RC02936)

Pathways:
  Ubiquinone and other terpenoid-quinone biosynthesis (map00130)
  Metabolic pathways (map01100)
  Biosynthesis of secondary metabolites (map01110)
  Biosynthesis of cofactors (map01240)

Modules:
  Phylloquinone biosynthesis, chorismate (+ phytyl-PP) => phylloquinol (M00932)

Enzymes:
  2-carboxy-1,4-naphthoquinone phytyltransferase (EC 2.5.1.130)

Orthologs:
  2-carboxy-1,4-naphthoquinone phytyltransferase (ABC4, menA, K23094): Arabidopsis ABC4
